# armadillo repeat-containing protein 3
KEGG ortholog K24124
Symbol: ARMC3

[Genes in model organisms]
- Homo sapiens (human): ARMC3
- Drosophila melanogaster (fruit fly): CG13326
- Rattus norvegicus (rat): Armc3
